Organism: Homo sapiens
Source: DisGeNet, disease

Members (17):
1. ADRB2, ADRB3, APC, APOB, APOE, CETP, GCG, IRS1, LDLR, LEPR, LIPC, LMX1B, LPL, NEIL1, NOS3, PPARA, PPARGC1B

Category: Hyperlipidemia